Left side:
- 1'-[1,2-diacyl-sn-glycero-3-phospho],3'-[1-acyl-sn-glycero-3-phospho]-glycerol [2-monolysocardiolipin(2−)]: CHEBI:64743; formula C12H17O16P2R3, charge -2; SMILES [1*]C(=O)OC[C@H](COP(=O)([O-])OCC(O)COP(=O)([O-])OC[C@H](O)COC([3*])=O)OC([2*])=O
- an acyl-CoA [acyl-CoA(4−)]: CHEBI:58342; formula C22H31N7O17P3SR, charge -4; SMILES [1*]C(=O)SCCNC(=O)CCNC(=O)[C@H](O)C(C)(C)COP(=O)([O-])OP(=O)([O-])OC[C@H]1O[C@@H](n2cnc3c(N)ncnc32)[C@H](O)[C@@H]1OP(=O)([O-])[O-]
Right side:
- a cardiolipin [cardiolipin(2−)]: CHEBI:62237; formula C13H16O17P2R4, charge -2; SMILES [1*]C(=O)OC[C@H](COP(=O)([O-])OCC(O)COP(=O)([O-])OC[C@@H](COC([3*])=O)OC([4*])=O)OC([2*])=O
- CoA [coenzyme A(4−)]: CHEBI:57287; formula C21H32N7O16P3S, charge -4; SMILES CC(C)(COP(=O)([O-])OP(=O)([O-])OC[C@H]1O[C@@H](n2cnc3c(N)ncnc32)[C@H](O)[C@@H]1OP(=O)([O-])[O-])[C@@H](O)C(=O)NCCC(=O)NCCS
Reaction SMILES (left to right): [1*]C(=O)OC[C@H](COP(=O)([O-])OCC(O)COP(=O)([O-])OC[C@H](O)COC([3*])=O)OC([2*])=O.[1*]C(=O)SCCNC(=O)CCNC(=O)[C@H](O)C(C)(C)COP(=O)([O-])OP(=O)([O-])OC[C@H]1O[C@@H](N2C=NC3=C2N=CN=C3N)[C@H](O)[C@@H]1OP(=O)([O-])[O-]>>[1*]C(=O)OC[C@H](COP(=O)([O-])OCC(O)COP(=O)([O-])OC[C@@H](COC([3*])=O)OC([4*])=O)OC([2*])=O.CC(C)(COP(=O)([O-])OP(=O)([O-])OC[C@H]1O[C@@H](N2C=NC3=C2N=CN=C3N)[C@H](O)[C@@H]1OP(=O)([O-])[O-])[C@@H](O)C(=O)NCCC(=O)NCCS
Status: approved, chemically balanced.

Enzymes curated in Swiss-Prot (4 proteins, 4 organisms):
- Homo sapiens (Human): HADHA, Trifunctional enzyme subunit alpha, mitochondrial (P40939; physiological direction left-to-right; experimental; PMID:23152787)
- Mus musculus (Mouse): Hadha, Trifunctional enzyme subunit alpha, mitochondrial (Q8BMS1; physiological direction left-to-right; by similarity)
- Rattus norvegicus (Rat): Hadha, Trifunctional enzyme subunit alpha, mitochondrial (Q64428; physiological direction left-to-right; by similarity)
- Sus scrofa (Pig): HADHA, Trifunctional enzyme subunit alpha, mitochondrial (Q29554; physiological direction left-to-right; by similarity)

Literature: PMID:23152787

These participants make up RHEA:35839: 1'-[1,2-diacyl-sn-glycero-3-phospho],3'-[1-acyl-sn-glycero-3-phospho]-glycerol + an acyl-CoA = a cardiolipin + CoA
General form of 4 reaction(s):
- 1'-[1,2-diacyl-sn-glycero-3-phospho],3'-[1-acyl-sn-glycero-3-phospho]-glycerol + (9Z)-octadecenoyl-CoA = 1'-[1,2-diacyl-sn-glycero-3-phospho],3'-[1-acyl,2-(9Z)-octadecenoyl-sn-glycero-3-phospho]-glycerol + CoA (RHEA:37611)
- 1'-[1,2-diacyl-sn-glycero-3-phospho],3'-[1-acyl-sn-glycero-3-phospho]-glycerol + (9Z,12Z)-octadecadienoyl-CoA = 1'-[1,2-diacyl-sn-glycero-3-phospho],3'-[1-acyl,2-(9Z,12Z)-octadecadienoyl-sn-glycero-3-phospho]-glycerol + CoA (RHEA:37675)
- 1'-[1,2-diacyl-sn-glycero-3-phospho],3'-[1-acyl-sn-glycero-3-phospho]-glycerol + dodecanoyl-CoA = 1'-[1,2-diacyl-sn-glycero-3-phospho],3'-[1-acyl,2-dodecanoyl-sn-glycero-3-phospho]-glycerol + CoA (RHEA:37679)
- 1'-[1,2-diacyl-sn-glycero-3-phospho],3'-[1-acyl-sn-glycero-3-phospho]-glycerol + hexadecanoyl-CoA = 1'-[1,2-diacyl-sn-glycero-3-phospho],3'-[1-acyl,2-hexadecanoyl-sn-glycero-3-phospho]-glycerol + CoA (RHEA:38631)
